Source: MetaCyc pathway diagram

Processes:
1. ethanol + NAD+ <=> acetaldehyde + H+ + NADH
   catalysed by: AdhE; alcohol dehydrogenase II; alcohol dehydrogenase; AdhP (inhibited by pyrazole, 4-methylpyrazole); alcohol dehydrogenase I; UDPGDH; FadH (needs or is activated by Zn2+) (inhibited by EDTA); 133318 [chloroplast]; alcohol dehydrogenase V; alcohol dehydrogenase (inhibited by pyrazole); Adh; alcohol dehydrogenase III; EutG; alcohol dehydrogenase 2 (inhibited by a sulfoxide, N-isopropylformamide, 4-methylpyrazole); FurX
2. acetaldehyde + NAD+ + H2O => acetate + 2 H+ + NADH
   catalysed by: benzaldehyde dehydrogenase; ALDHI; Ald; fatty aldehyde dehydrogenase [peroxisomal membrane]; Adh
3. ATP + acetate + coenzyme A => diphosphate + acetyl-CoA + AMP
   catalysed by: Acs; acetyl CoA synthetase 1; acetyl CoA synthetase 2; AcsA (needs or is activated by 3-hydroxypropanoate); ACS (inhibited by propanoate, acetoacetate)

Pathway name: ethanol degradation II

Identifier: PWY66-21
